Automatic matches of the figure's words to Homo sapiens gene names (unchecked): CLOCK, AHR, MAL, AIP, AIR, SRC, ARNT, AHRR

Caption: A model of caffeine, AR signaling pathway, AHR signaling pathways, and human circadian clock. (A) Caffeine alters intracellular cAMP levels through binding to adenosine receptors (A1, A2A, A2B and A3) and inhibiting phosphodiesterases. In addition, caffeine mobilizes intracellular Ca2+ from the endoplasmic reticulum through activation of the RyR channels. Increased cytosolic cAMP/Ca2+signaling culminates CREB activation acting in tandem with rhythmic transcriptional activation by CLOCK/BMAL1. CLOCK/BMAL1 binds to E-box elements in the PER promoter, where they act to stimulate PER transcription. (B) Inactive AHR complexes with HSP90, AIP, p23 and SRC in the cytosol. Upon agonist binding, AHR and some components of the chaperone complex translocate to the nucleus, where AHR forms a dimer with ARNT binding to the XRE to control gene expression (such as AHRR, CYP1A1, CYP1A2 and CYP1B1). (C) Activated AHR can physically interact with BMAL1, which exhibits high homology with ARNT, thereby reducing CLOCK-BMAL1 interactions and repressing PER transcription. In addition, activated AHR phosphorylates and activates JNK, which represses CRE-mediated transcriptional activity to suppress PER transcription (left). Rhythmic transcription of AHR is driven by CLOCK: BMAL1 at E-Box promoter elements. PER and CRY inhibit AHR transcript levels (right). Abbreviation: cAMP, cyclic adenosine monophosphate; RyR, ryanodine receptor; PDEs, phosphodiesterases; AHR, aryl hydrocarbon receptor; AHRR, AHR repressor; ARNT, AHR nuclear translocator; XRE, xenobiotic response element; HSP90, 90 kDa heat shock protein; AIP, AHR-interacting protein. CLOCK, circadian locomotor output cycles kaput; BMAL1, brain and muscle ARNT-Like 1; CREB, cAMP response element-binding; CBP, CREB binding protein; PER, periods; CRY, crypto-chromes.
Paper: Caffeine Therapy for Apnea of Prematurity: Role of the Circadian CLOCK Gene Polymorphism. Hong-Li Guo, et al. Front Pharmacol. 2021;12:724145. PMC8822171, F3
Pathway figure: Caffeine Therapy for Apnea of Prematurity: Role of the Circadian CLOCK Gene Polymorphism
